ATHB-7 regulon
Arabidopsis thaliana, ATRM (Arabidopsis Transcriptional Regulatory Map)

Regulator gene: AT2G46680, homeobox 7

Activated targets (1):
- RD20 (AT2G33380), Caleosin-related family protein: PMID 19552804
